glycolysis III (from glucose)

Source: MetaCyc pathway diagram

Processes:
1. D-glucopyranose + ATP => D-glucopyranose 6-phosphate + H+ + ADP
   catalysed by: Glk (needs or is activated by Co2+, Mn2+) (inhibited by β-D-glucose 6-phosphate, ADP); hexokinase; Glk (inhibited by D-glucosamine, phosphoenolpyruvate); glucokinase; hexokinase [chloroplast stroma]; Glk (needs or is activated by Co2+, Mn2+, Mg2+); GlcK; GLK; glucokinase (inhibited by ADP, β-D-glucose 6-phosphate); hexokinase-3 [membrane]; fructokinase / hexokinase; hexokinase-2 [mitochondrial outer membrane]; hK I [membrane]
2. D-glucopyranose 6-phosphate <=> F6P
   catalysed by: plastidic phosphoglucose isomerase [plastid]; PgiA (inhibited by β-D-fructofuranose 1-phosphate, β-D-fructose 1,6-bisphosphate, α-D-mannopyranose 6-phosphate); Pgi; Pgi (inhibited by D-gluconate 6-phosphate, phosphoenolpyruvate); glucose-6-phosphate isomerase; PHI [amyloplast] (inhibited by Hg2+ [amyloplast], D-ribose 5-phosphate [amyloplast], Zn2+ [amyloplast], Cd2+ [amyloplast], Ni2+ [amyloplast], D-gluconate 6-phosphate [amyloplast], Sr2+ [amyloplast], D-ribulose 5-phosphate [amyloplast]); SA-36; Pgi (inhibited by D-gluconate 6-phosphate); cytosolic glucose-6-phosphate isomerase [cytoplasm]; FruI
3. ATP + F6P => ADP + H+ + β-D-fructose 1,6-bisphosphate
   catalysed by: PFK-B; PFK-C; PfkA; PFK II (inhibited by phosphoenolpyruvate, 13-DPG, ADP, 2-phosphoglycolate); cytosolic 6-phosphofructokinase (inhibited by ATP); chloroplastic 6-phosphofructokinase [chloroplast] (inhibited by 3-phospho-D-glycerate [chloroplast], phosphoenolpyruvate [chloroplast], ATP [chloroplast], 2-phospho-D-glycerate [chloroplast], 2-phosphoglycolate [chloroplast]); 6-phosphofructokinase (needs or is activated by citrate [leucoplast], F6P [leucoplast]) (inhibited by sodium sulfate [leucoplast], 2-phospho-D-glycerate [leucoplast], ADP [leucoplast], ATP [leucoplast], 3-phospho-D-glycerate [leucoplast], phosphoenolpyruvate [leucoplast]); PFK-A; PfkA (needs or is activated by Mg2+, ADP, F6P, GDP) (inhibited by phosphoenolpyruvate); PSK I [plastid] (needs or is activated by phosphate [plastid]) (inhibited by 2-phosphoglycolate [plastid], 2-phospho-D-glycerate [plastid], phosphoenolpyruvate [plastid], 13-DPG [plastid], ADP [plastid]); PfkB (needs or is activated by Mg2+) (inhibited by phosphate, ATP, K+, β-D-fructose 1,6-bisphosphate)
4. β-D-fructose 1,6-bisphosphate <=> DHAP + D-glyceraldehyde 3-phosphate
   catalysed by: chloroplastic fructose-bisphosphate aldolase [chloroplast]; fructose-1,6-phosphate aldolase (inhibited by DHAP); Fba (inhibited by EDTA); Fba (needs or is activated by citrate); FbaB (needs or is activated by citrate) (inhibited by borohydride); cytosolic fructose-bisphosphate aldolase; FbaA (needs or is activated by Zn2+, K+, ammonium) (inhibited by EDTA, Ni2+); cytosolic fructose-1,6-bisphosphate aldolase (inhibited by ADP, ATP, D-ribose 5-phosphate, AMP); fructose-bisphosphate aldolase; fructose-1,6-biphosphate aldolase; 6-deoxy-5-ketofructose 1-phosphate synthase; fructose-bisphosphate aldolase C; Fba; fructose-bisphosphate aldolase A; fructose-bisphosphate aldolase B; FbaB; D-fructose 1,6-bisphosphate aldolase; cytosolic fructose-1,6-biphosphate aldolase (needs or is activated by D-ribose 5-phosphate) (inhibited by phosphoenolpyruvate, D-gluconate 6-phosphate, L-dehydro-ascorbate); FbaA
5. DHAP <=> D-glyceraldehyde 3-phosphate
   catalysed by: TpiA; At3g55440 (inhibited by GSSG); Pgk; cpTPI [chloroplast] (inhibited by p-hydroxymercuribenzoate [chloroplast], arsenate [chloroplast], copper sulfate [chloroplast], 2-phospho-D-glycerate [chloroplast], iodoacetate [chloroplast]); TpiA (inhibited by 2-phosphoglycolate); cytosolic triose phosphate isomerase (inhibited by β-D-glucose 6-phosphate, 3-phospho-D-glycerate, citrate, succinate, chloroacetol-phosphate, 2,3-diphospho-D-glycerate, F6P, 2-phospho-D-glycerate, phosphoenolpyruvate, β-D-fructose 1,6-bisphosphate, α-D-glucopyranose 1-phosphate, ATP, 2-phosphoglycolate); cTPI (inhibited by 2-phosphoglycolate, copper sulfate, p-hydroxymercuribenzoate, arsenate, iodoacetate); TIM
6. NAD+ + phosphate + D-glyceraldehyde 3-phosphate <=> H+ + 13-DPG + NADH
   catalysed by: Gap; GapA (needs or is activated by arsenate) (inhibited by iodoacetate); GapA; glyceraldehyde-3-phosphate dehydrogenase; NAD-dependent glyceraldehyde-3-phosphate dehydrogenase [chloroplast]; glyceraldehyde 3-phosphate dehydrogenase; GAPDH; testis-specific glyceraldehyde-3-phosphate dehydrogenase; GapC (inhibited by AMP, cyclic-AMP, phosphoenolpyruvate, ATP, ADP, β-D-fructose 1,6-bisphosphate, NADH); Gap (inhibited by arsenate, D-glyceraldehyde 3-phosphate, L-glyceraldehyde 3-phosphate); GAPDH (inhibited by NADH, 2,3-diphospho-D-glycerate); glyceraldehyde 3-phosphate dehydrogenase (inhibited by iodoacetamide, p-chloromercuribenzoate, Cu2+, Hg2+)
7. ADP + 13-DPG <=> 3-phospho-D-glycerate + ATP
   catalysed by: phosphoglycerate kinase; cytosolic 3-phosphoglycerate kinase (inhibited by ATP); PRP 2; phosphoglycerate kinase 2; Pgk; plastidic 3-phosphoglycerate kinase [chloroplast] (inhibited by ATP [chloroplast])
8. 3-phospho-D-glycerate <=> 2-phospho-D-glycerate
   catalysed by: 2,3-bisphosphoglycerate-dependent phosphoglycerate mutase; ApgM; PGAM (needs or is activated by 2,3-diphospho-D-glycerate) (inhibited by 2-phospho-D-glycerate); GpmA (needs or is activated by 2,3-diphospho-D-glycerate) (inhibited by phosphate, vanadate, K+); BPGM; PGAM-M; YKL152C; PGAM-B
9. 2-phospho-D-glycerate <=> phosphoenolpyruvate + H2O
   catalysed by: Eno (needs or is activated by Mn2+, Mg2+) (inhibited by D-threo-isocitrate, citrate); MSE; Eno; Hev b9; Eno (needs or is activated by Mg2+) (inhibited by acidulated phosphate fluoride, fluoride); NSE; LOS2 [cytoplasm]; enolase; MBP-1; cytosolic enolase (needs or is activated by Mg2+) (inhibited by fluoride, Ni2+, Ca2+, 2-phosphoglycolate, diphosphate); Eno (needs or is activated by Mg2+) (inhibited by fluoride, phosphate); Eno (needs or is activated by Mg2+) (inhibited by fluoride); plastidic enolase [chloroplast] (needs or is activated by Mg2+ [chloroplast]) (inhibited by Ca2+ [chloroplast], Ni2+ [chloroplast], 2-phosphoglycolate [chloroplast], diphosphate [chloroplast], fluoride [chloroplast])
10. phosphoenolpyruvate + H+ + ADP <=> ATP + pyruvate
   catalysed by: Pyk; CTHBP; cytosolic pyruvate kinase (needs or is activated by Mg2+, K+) (inhibited by β-D-fructose 1,6-bisphosphate, ATP, glu); plastidic pyruvate kinase (needs or is activated by CMP [leucoplast], 3-phospho-D-glycerate [leucoplast], phosphate [leucoplast], trp [leucoplast], UDP [leucoplast], AMP [leucoplast], Mg2+ [leucoplast], K+ [leucoplast], GMP [leucoplast], asp [leucoplast], GDP [leucoplast]) (inhibited by citrate [leucoplast], ATP [leucoplast], fumarate [leucoplast], Ca2+ [leucoplast], oxalate [leucoplast], Ni2+ [leucoplast]); pyruvate kinase R/L; Pyk (needs or is activated by β-D-fructose 1,6-bisphosphate, Mg2+); cytosolic pyruvate kinase (needs or is activated by asp, Mg2+, K+) (inhibited by rutin, quercetin, oxalate, glu); pyruvate kinase; Pyk (needs or is activated by Mg2+, Co2+, Mn2+, phosphoenolpyruvate); pyruvate kinase (needs or is activated by Mg2+, Mn2+, glucose-1,6-bisphosphate, β-D-fructose 1,6-bisphosphate, cyclic-AMP) (inhibited by ala, ADP, ATP, Ca2+); PykF (needs or is activated by β-D-fructose 1,6-bisphosphate, Ca2+, K+, Mg2+) (inhibited by Ca2+, ATP, succinyl-CoA, GTP); plastidic pyruvate kinase (pyruvate kinase α subunit, pyruvate kinase β subunit) (needs or is activated by D-gluconate 6-phosphate [plastid], Mg2+ [plastid], K+ [plastid]) (inhibited by oxalate [plastid], citrate [plastid], 2-oxoglutarate [plastid]); PykA (needs or is activated by AMP, D-glucose 6-phosphate, D-ribose 5-phosphate, K+, Mg2+) (inhibited by phosphate); PykF (needs or is activated by K+, Mg2+, Mn2+, ammonium, β-D-fructose 1,6-bisphosphate) (inhibited by phosphate)

Identifier: ANAGLYCOLYSIS-PWY
